CREB3L4: pathway-derived functional interactions
Reactome functional interaction network. Organism: Homo sapiens.

- CREB3L4 is acted on by [catalysis] MBTPS1, MBTPS2.
- CREB3L4 is acted on by [expression control] E2F1, FOXA1, NFYA, NFYB, PBX3.